Pathway figure: Signalling pathways underlying excitation-contraction coupling
Paper: Murine Electrophysiological Models of Cardiac Arrhythmogenesis. Christopher L.-H. Huang. Physiol Rev. 2017 Jan;97(1):283-409. PMC5539373, Figure 14

Caption: Signalling pathways underlying excitation-contraction coupling. β-Adrenergic receptor (βAR) activation through stimulatory guanine nucleotide-binding (Gs) proteins increases cellular cAMP levels (A). This in turn drives a phosphokinase-A (PKA)-mediated phosphorylation and activation of L-type Ca2+ channels and cardiac ryanodine receptor (RyR2) SR-Ca2+ release channels (A) and the exchange protein directly activated by cAMP (Epac) pathway producing a calmodulin kinase II (CaMKII)-mediated RyR2 activation (B). Either action on the Ca2+-induced Ca2+ mechanism impinges on the level of SR Ca2+ release (C), and consequent alterations in cytosolic Ca2+ (D). Experimentally used agonists (+) and antagonist (−) agents used on these pathways include isoproterenol, H-89, 8-pCPT-2-O-Me-cAMP (8-CPT), and KN-93.
